Signed pathway graph from Reactome. Organism: Homo sapiens.

ATP activates or gives rise to (+) ADP; phosphorylated Mcm2-7 complex
DDK activates or gives rise to (+) phosphorylated Mcm2-7 complex
Mcm2-7 complex activates or gives rise to (+) ADP; phosphorylated Mcm2-7 complex
DNA polymerase epsilon activates or gives rise to (+) DNA polymerase epsilon:origin complex
Mcm10:pre-replicative complex is a complex of MCM10, preRC
Mcm10:active pre-replicative complex is a complex of Mcm10:pre-replicative complex
CDK:DDK:Mcm10:pre-replicative complex is a complex of Mcm10:active pre-replicative complex, DDK, CDK
Cdc45:CDK:DDK:Mcm10:pre-replicative complex is a complex of CDC45L, CDK:DDK:Mcm10:pre-replicative complex
RPA:Cdc45:CDK:DDK:Mcm10:pre-replicative complex is a complex of Cdc45:CDK:DDK:Mcm10:pre-replicative complex, RPA
RPA:Cdc45:CDK:DDK:Mcm10:pre-replicative complex activates or gives rise to (+) DNA polymerase epsilon:origin complex
CDT1 is released or formed from Mcm10:pre-replicative complex
DNA polymerase alpha:primase:DNA polymerase alpha:origin complex is a complex of RPA:Cdc45:CDK:DDK:Mcm10:pre-replicative complex, primosome, DNA polymerase epsilon:origin complex

Genes (3): CDC45, CDT1, MCM10

Pathway: Activation of the pre-replicative complex